Reaction: C00152_biomass + tRNAAsn = Asn-tRNA(Asn)
Not balanced or not checked.
Compounds:
- C00152_biomass (MNXM496857; seedM:cpd29893)
- tRNAAsn (MNXM90665; metacycM:ASN-tRNAs), C28H34N11O21P3*, charge -3, SMILES [*]OP(=O)([O-])OC[C@H]1O[C@@H](N2C=CC(N)=NC2=O)[C@H](O)[C@@H]1OP(=O)([O-])OC[C@H]1O[C@@H](N2C=CC(N)=NC2=O)[C@H](O)[C@@H]1OP(=O)([O-])OC[C@H]1O[C@@H](N2C=NC3=C(N)N=CN=C32)[C@H](O)[C@@H]1O
- Asn-tRNA(Asn) (MNXM741178; seedM:cpd12313)

The same reaction in each source database:
- ModelSEED: Asn-tRNA(Asn) = tRNA(Asn) + C00152_biomass

Names: Bc25

Source identifiers: ModelSEED rxn31625
MetaNetX MNXR179940
